A human signalling or metabolic network element (an asterisk marks a variant)

## Definition
POLG -> LIG3

## Steps
1) POLG (POLG+POLG2) activates LIG3.

## Genes
POLG; DNA polymerase gamma, catalytic subunit (GeneID 5428)
POLG2; DNA polymerase gamma 2, accessory subunit (GeneID 11232)
LIG3; DNA ligase 3 (GeneID 3980)

This network is Mitochondrial BER.
KEGG network element N01438, Homo sapiens
Type: Reference

## Network maps
Base excision repair (nt06504)

## Pathways
Base excision repair (hsa03410)

## References
Sharma P and Sampath H. Mitochondrial DNA Integrity: Role in Health and Disease. Cells 8:E100 (2019) doi:10.3390/cells8020100
